Fatty acid beta-oxidation in Shigella sonnei (strain Ss046)

Class: Lipid metabolism

Member: 3-ketoacyl-CoA thiolase, gene fadA (SSON_4018), UniProt Q3YVC2, EC 2.3.1.16
  an acyl-CoA + acetyl-CoA = a 3-oxoacyl-CoA + CoA [RHEA:21564]
  Location: Cytoplasm
  Function: Catalyzes the final step of fatty acid oxidation in which acetyl-CoA is released and the CoA ester of a fatty acid two carbons shorter is formed.
  Evidence for the pathway: by sequence model
Member: Fatty acid oxidation complex subunit alpha, gene fadB (SSON_4019), UniProt Q3YVC1, EC 4.2.1.17, 5.1.2.3, 5.3.3.8, 1.1.1.35
  a (3S)-3-hydroxyacyl-CoA + NAD(+) = a 3-oxoacyl-CoA + NADH + H(+) [RHEA:22432]
  a (3S)-3-hydroxyacyl-CoA = a (2E)-enoyl-CoA + H2O [RHEA:16105]
  a 4-saturated-(3S)-3-hydroxyacyl-CoA = a (3E)-enoyl-CoA + H2O [RHEA:20724]
  (3S)-3-hydroxybutanoyl-CoA = (3R)-3-hydroxybutanoyl-CoA [RHEA:21760]
  a (3Z)-enoyl-CoA = a 4-saturated (2E)-enoyl-CoA [RHEA:45900]
  a (3E)-enoyl-CoA = a 4-saturated (2E)-enoyl-CoA [RHEA:45228]
  Evidence for the pathway: by sequence model
Member: 3-ketoacyl-CoA thiolase, gene fadI (SSON_2398), UniProt Q3YZM1, EC 2.3.1.16
  an acyl-CoA + acetyl-CoA = a 3-oxoacyl-CoA + CoA [RHEA:21564]
  Location: Cytoplasm
  Evidence for the pathway: by sequence model
Member: Fatty acid oxidation complex subunit alpha, gene fadJ (SSON_2397), UniProt Q3YZM2, EC 4.2.1.17, 5.1.2.3, 1.1.1.35
  a (3S)-3-hydroxyacyl-CoA = a (2E)-enoyl-CoA + H2O [RHEA:16105]
  a 4-saturated-(3S)-3-hydroxyacyl-CoA = a (3E)-enoyl-CoA + H2O [RHEA:20724]
  a (3S)-3-hydroxyacyl-CoA + NAD(+) = a 3-oxoacyl-CoA + NADH + H(+) [RHEA:22432]
  (3S)-3-hydroxybutanoyl-CoA = (3R)-3-hydroxybutanoyl-CoA [RHEA:21760]
  Location: Cytoplasm
  Evidence for the pathway: by sequence model
